Organism: Homo sapiens

Steps in order, forming a cycle whose starting point here is arbitrary:

Reaction 1: CHAC1,2 cleaves GSH to OPRO and CysGly
Glutathione-specific gamma-glutamylcyclotransferases 1 and 2 (CHAC1 and 2) catalyse the specific cleavage of glutathione (GSH) into 5-oxoproline (OPRO) and a cysteinylglycine (CysGly) dipeptide. GSH acts a redox buffer in cells and its depletion is an important factor for apoptosis, oxidative stress and progression of cancer. CHAC1 and 2 act as proapototic agents with implications for human health and disease (Mungrue et al. 2009, Crawford et al. 2015).
Inputs: GSH
Outputs: CysGly + OPRO
Compartment: cytosol
Catalysed by: CHAC1,2, glutathione specific gamma-glutamylcyclotransferase activity (EC 4.3.2.7)
Where:
  GSH = glutathionate(1-)
  CysGly = L-cysteinylglycine zwitterion
  OPRO = 5-oxo-L-prolinate
  CHAC1,2 = any of CHAC1, CHAC2
Evidence (PubMed): 25931127, 19109178
Followed by: step 2, step 5

Reaction 2: CNDP2:2Mn2+ dimer hydrolyses CysGly
Cytosolic, non-specific peptidase (CNDP2) can hydrolyse cysteinylglycine (CysGly) to release cysteine (L-Cys) and glycine (Gly) (Tuefel et al. 2003). CNDP2 is functional as a homodimer and requires 2 Mn2+ ion per subunit.
Inputs: CysGly + H2O
Outputs: L-glycine + L-Cys
Compartment: cytosol
Catalysed by: CNDP2 homodimer, carboxypeptidase activity (EC 3.4.17.11)
Where:
  L-glycine = glycine zwitterion
  L-Cys = L-cysteine zwitterion
  CNDP2 homodimer = complex of 2 CNDP2, 4 Mn2+
Evidence (PubMed): 12473676
Followed by: step 6, step 3

Reaction 3: GCL ligates L-Glu to L-Cys
The first step in the formation of glutathione is the ligation of glutamate with cysteine, catalysed by the dimeric protein glutamate-cysteine ligase, GCL (Gipp et al. 1995, Misra & Griffith 1998).
Inputs: L-Glu + L-Cys + ATP
Outputs: ADP + gGluCys + Pi
Compartment: cytosol
Catalysed by: GCL, glutamate-cysteine ligase activity (EC 6.3.2.2)
Where:
  L-Glu = L-glutamate(1-)
  gGluCys = L-gamma-glutamyl-L-cysteinate(1-)
  GCL = complex of GCLM, GCLC
Evidence (PubMed): 7826375, 9675072
Follows, from another pathway: ACY1:Zn2+ dimer deacetylates NAC to L-Cys
Followed by: step 6, step 4

Reaction 4: GGCT transforms gGluCys to OPRO
Gamma-glutamylcyclotransferase (GGCT) homodimer (Bae et al. 2008) catalyses the formation of 5-oxoproline from gamma-glutamylcysteine (gGluCys), therby playing a role in glutathione homeostasis (Oakley et al. 2008).
Inputs: gGluCys
Outputs: OPRO + L-Cys
Compartment: cytosol
Catalysed by: GGCT dimer, gamma-glutamylcyclotransferase activity (EC 4.3.2.9)
Where:
  GGCT dimer = complex of 2 GGCT
Evidence (PubMed): 17932939, 18515354
Followed by: step 5

Reaction 5: OPLAH hydrolyses OPRO to L-Glu
5-oxoprolinase catalyzes the cleavage of 5-oxoproline to form L-glutamate, coupled to the hydrolysis of ATP to ADP and inorganic phosphate (Chen et al, 1998).
Inputs: OPRO + 2 H2O + ATP
Outputs: L-Glu + ADP + Pi
Compartment: cytosol
Catalysed by: OPLAH homodimer, 5-oxoprolinase (ATP-hydrolyzing) activity (EC 3.5.2.9)
Where:
  OPLAH homodimer = complex of 2 OPLAH
Evidence (PubMed): 9516961
Followed by: step 3

Reaction 6: GSS:Mg2+ dimer synthesizes GSH
In the second step in the formation of glutathione, gamma-glutamylcysteine (gGluCys) ligates with glycine (Gly) to form glutathione (GSH) (Gali & Board 1995). This reaction is catalysed by glutathione synthetase (GSS), a homodimeric enzyme present in the cytosol which requires one Mg2+ cofactor per subunit for activity (Polekhina et al. 1999).
Inputs: L-glycine + gGluCys + ATP
Outputs: ADP + Pi + GSH
Compartment: cytosol
Catalysed by: GSS:Mg2+ dimer, glutathione synthase activity (EC 6.3.2.3)
Negative regulators: GSH
Where:
  GSS:Mg2+ dimer = complex of 2 GSS, 2 Mg2+
Evidence (PubMed): 7646467, 10369661
Followed by: step 7, step 1
Leads on, in another pathway, to: MGST trimers conjugate GSH with luminal substrates; Glutathione conjugation of cytosolic substrates; GSTs transfer GSH to NAPQI to form APAP-SG

Reaction 7: GSH translocates from cytosol to extracellular region
Glutathione is exported out of the cell to be made available for membrane-bound gamma-glutamyl transpeptidases (GGTs). Cells that have GGTs can utilize translocated glutathione. The exact transport mechanism is uncertain (Griffith and Meister, 1979; Griffith et al, 1979).
Inputs: GSH [cytosol]
Outputs: GSH [extracellular region]
Evidence (PubMed): 34150, 42913
Followed by: step 8

Reaction 8: GGT dimers hydrolyse GSH
GGT (gamma-glutamyl transpeptidase) dimers associated with the plasma membrane (Hanigan & Frierson 1996) hydrolyze extracellular glutathione (GSH) to form cysteinylglycine (CysGly) and glutamate (L-Glu). GGT1 has been extensively characterized. The active dimeric form of the enzyme is generated by autohydrolysis (West et al. 2011) and in vitro can catalyze both the reaction of GSH with water annotated here, and the reaction of GSH with a free amino acid or dipeptide to generate a gamma-glutamyl-amino acid and cysteinylglycine (Castonguay et al. 2007; Pawlak et al. 1989; Tate & Ross 1977; Thompson & Meister 1976). Based on amino acid sequence similarity, Heisterkamp et al. (2008) identified five additional dimeric proteins, GGT2, 3P, 5, 6, and 7, likely to catalyze the same reactions. West et al. (2013), however, found that GGT2 had no catalytic activity in vitro.
Inputs: H2O + GSH
Outputs: L-Glu + CysGly
Compartment: extracellular region
Catalysed by: GGT dimers [plasma membrane], glutathione gamma-glutamate hydrolase (EC 3.4.19.13)
Where:
  GGT dimers = any of GGT1 dimer, GGT5 dimer, GGT6 dimer, GGT7 dimer, GGT3P dimer
  GGT1 dimer = complex of GGT1(381-569), GGT1(1-380)
  GGT5 dimer = complex of GGT5(388-586), GGT5(1-387)
  GGT6 dimer = complex of GGT6(1-?), GGT6(?-493)
  GGT7 dimer = complex of GGT7(1-472), GGT7(473-662)
  GGT3P dimer = complex of GGT3P(381-568), GGT3P(1-380)
Evidence (PubMed): 23682772, 17924658, 18357469, 19463, 9080, 2573352, 21712391, 8813074
Followed by: step 9

Reaction 9: CysGly translocates from extracellular region to cytosol
The hydrolysis product of glutathione, cysteinylglycine (CysGly) is transported back into the cell to replenish the precursor resevoir for the resynthesis of glutathione. The exact mechanism of uptake is unknown (Griffith et al. 1978).
Inputs: CysGly [extracellular region]
Outputs: CysGly [cytosol]
Evidence (PubMed): 31622
Followed by: step 2

Genes (13): CHAC1, CHAC2, CNDP2, GCLC, GCLM, GGCT, GGT1, GGT3P, GGT5, GGT6, GGT7, GSS, OPLAH

These steps make up the pathway: Glutathione synthesis and recycling
Reactome R-HSA-174403; GO: glutathione metabolic process (GO:0006749)

Part of: Glutathione conjugation

The combination of glutamate, cysteine and ATP is required to form glutathione. The steps involved in the synthesis and recycling of glutathione are outlined (Meister, 1988).
Evidence (PubMed): 3053703